Possible Homo sapiens genes, matched automatically to the figure's text: INS, INSR, SLC2A2, CACNA1E, IRS2, IRS1, PRKCE, SOCS2, SOCS4

Paper: PMC5372489
Pathway figure: Systematic Study of Dysregulated MicroRNA in Type 2 Diabetes Mellitus
